A biosynthetic gene cluster
Organism: Streptomyces glaucescens (NCBI taxon 1907)
Biosynthetic class: saccharide
Locus: AJ006985.1
Annotation: completeness unknown, quality questionable.

Genes, in cluster order
strW (CAA07371.1; 591 aa, - strand): StrW. predicted role: transport
strV (CAA07372.1; 584 aa, - strand): StrV. predicted role: transport
strX (CAA07373.1; 182 aa, + strand): StrX. predicted role: biosynthetic, additional; domains dTDP_sugar_isom
strU (CAA07374.1; 428 aa, + strand): StrU
strQ (CAA07375.1; 299 aa, - strand): StrQ. predicted role: biosynthetic, additional; domains NTP_transf_3
strP (CAA07376.1; 358 aa, - strand): StrP. predicted role: biosynthetic, additional; domains RmlD_sub_bind
strH (CAA07377.1; 385 aa, - strand): StrH. predicted role: biosynthetic; domains strH
strG (CAA07378.1; 201 aa, - strand): StrG
strF (CAA07379.1; 281 aa, - strand): StrF
strB1 (CAA07380.1; 348 aa, - strand): StrB1
strA__sph_ (CAA07381.1; 307 aa, - strand): StrA (Sph). predicted role: resistance
strK (CAA07382.1; 460 aa, + strand): StrK. predicted role: biosynthetic; domains strK1
strS (CAA07383.1; 378 aa, + strand): StrS. predicted role: biosynthetic, additional; domains DegT_DnrJ_EryC1, Aminotran_1_2, Aminotran_5
strT (CAA07384.1; 319 aa, + strand): StrT. predicted role: biosynthetic, additional
strR (CAA07385.1; 424 aa, - strand): StrR
strD (CAA07386.1; 356 aa, + strand): StrD. predicted role: biosynthetic, additional; domains NTP_transf_3
strE (CAA07387.1; 329 aa, + strand): StrE. predicted role: biosynthetic, additional; domain order NAD_binding_4
strL (CAA07388.1; 305 aa, + strand): StrL. predicted role: biosynthetic, additional; domains RmlD_sub_bind
strM (CAA07389.1; 200 aa, - strand): StrM. predicted role: biosynthetic, additional; domains dTDP_sugar_isom
strB2 (CAA07390.1; 319 aa, - strand): StrB2
strN (CAA07391.1; 315 aa, - strand): StrN. predicted role: biosynthetic, additional; domains APH
strO (CAA07392.1; 256 aa, + strand): StrO. predicted role: biosynthetic, additional

References: PMID 8628239

This cluster makes hydroxystreptomycin (MIBiG BGC0000690).

Compounds
hydroxystreptomycin: C21H39N7O13, 597.2606 Da; SMILES CN[C@H]1[C@H](O)[C@@H](O)[C@H](CO)O[C@H]1O[C@H]1[C@H](O[C@H]2[C@H](O)[C@@H](O)[C@H](NC(N)=N)[C@@H](O)[C@@H]2NC(N)=N)O[C@@H](CO)[C@]1(O)C=O; bioactivity: antibacterial; database ids npatlas:NPA0933